# K2P17.1
Class: voltage-gated ion channel
Family: Two-pore domain potassium channels  (K2P)
Genes: human KCNK17

Ligands:
- Approved drug: NO (activator; human; PMID 15513946)
- chloroform (channel blocker; human; PMID 11263999)